# S-adenosyl-L-methionine:norajmaline N-methyltransferase
KEGG reaction R05881

[Equation]
Norajmaline + S-Adenosyl-L-methionine <=> Ajmaline + S-Adenosyl-L-homocysteine

[Compounds]
  S-Adenosyl-L-methionine (C00019, C15H22N6O5S)
  S-Adenosyl-L-homocysteine (C00021, C14H20N6O5S)
  Ajmaline (C06542, C20H26N2O2)
  Norajmaline (C11810, C19H24N2O2)

[Substrate-product pairs]
  S-Adenosyl-L-methionine / S-Adenosyl-L-homocysteine (RC00003)
  Ajmaline / Norajmaline (RC00113)

[Pathways]
  Indole alkaloid biosynthesis (map00901)
  Metabolic pathways (map01100)
  Biosynthesis of secondary metabolites (map01110)

[Modules]
  Ajmaline biosynthesis, geissoschizine => ajmaline (M00979)

[Enzymes]
  norajmaline N-methyltransferase (EC 2.1.1.392)
  (EC 2.1.1.-)

[Orthologs]
  norajmaline N-methyltransferase (NNMT, K27779)

[Comment]
  norajmaline N-methyltransferase

[References]
  Guo J et al. De novo biosynthesis of antiarrhythmic alkaloid ajmaline. Nat Commun 15:457 (2024) PMID:38212296
